Curated chemical-gene interactions, Comparative Toxicogenomics Database
Organism: Homo sapiens

The compound binds to protein:
- DRD1 (PMID 15985612)

Interactions in context:
- the compound inhibits the reaction [A 68930 affects the localization of DRD1 protein] (PMID 15985612)
- the compound inhibits the reaction [A 77636 affects the localization of DRD1 protein] (PMID 15985612)
- the compound inhibits the reaction [A 77636 results in increased activity of DRD1 protein] (PMID 15985612)
- the compound inhibits the reaction [A 86929 affects the localization of DRD1 protein] (PMID 15985612)
- the compound inhibits the reaction [A 86929 results in increased activity of DRD1 protein] (PMID 15985612)
- the compound inhibits the reaction [Apomorphine results in increased activity of DRD1 protein] (PMID 15985612)
- the compound inhibits the reaction [Cocaine promotes the reaction [[SIGMAR1 protein binds to DRD1 protein] which results in increased phosphorylation of and results in increased activity of MAPK1 protein]] (PMID 20956312)
- the compound inhibits the reaction [Cocaine promotes the reaction [[SIGMAR1 protein binds to DRD1 protein] which results in increased phosphorylation of and results in increased activity of MAPK3 protein]] (PMID 20956312)
- the compound inhibits the reaction [dihydrexidine results in increased activity of DRD1 protein] (PMID 15985612)
- the compound inhibits the reaction [dinapsoline affects the localization of DRD1 protein] (PMID 15985612)
- the compound inhibits the reaction [dinapsoline results in increased activity of DRD1 protein] (PMID 15985612)
- the compound inhibits the reaction [Dopamine affects the localization of DRD1 protein] (PMID 15985612)
- the compound inhibits the reaction [Dopamine results in increased activity of DRD1 protein] (PMID 15985612, 22292096, 31323226)
- the compound inhibits the reaction [Isoquinolines affects the localization of DRD1 protein] (PMID 15985612)
- the compound inhibits the reaction [Isoquinolines results in increased activity of DRD1 protein] (PMID 15985612)
- the compound inhibits the reaction [SK&F 81297 affects the localization of DRD1 protein] (PMID 15985612)
- the compound inhibits the reaction [SK&F 81297 promotes the reaction [[SIGMAR1 protein binds to DRD1 protein] which results in increased phosphorylation of and results in increased activity of MAPK1 protein]] (PMID 20956312)
- the compound inhibits the reaction [SK&F 81297 promotes the reaction [[SIGMAR1 protein binds to DRD1 protein] which results in increased phosphorylation of and results in increased activity of MAPK3 protein]] (PMID 20956312)
- the compound inhibits the reaction [SK&F 82958 affects the localization of DRD1 protein] (PMID 15985612)
- the compound inhibits the reaction [Reserpine results in decreased expression of IL10 mRNA] (PMID 16985181)
- the compound inhibits the reaction [Reserpine results in decreased expression of IL10 protein] (PMID 16985181)
- UGT2B15 protein results in increased metabolism of the compound (PMID 7835232)

Effects on cell and tissue processes:
- the compound inhibits the reaction [[Dopamine results in increased activity of DRD1 protein] which results in increased positive regulation of adenylate cyclase-activating G protein-coupled receptor signaling pathway], in CHO Cells (PMID 31323226)

Compound: SCH 23390 (MeSH C534628)
